Regulation of enterohepatic circulation of bile acids by FXR
FXR and PXR: Potential therapeutic targets in cholestasis. Johan W. Jonker, et al. J Steroid Biochem Mol Biol. ;130(0):147-158. PMC4750880, Fig. 3

Regulation of enterohepatic circulation of bile acids by FXR. FXR regulates the enterohepatic circulation of bile acids in the hepatocyte and enterocyte. After a meal, bile is released from the gallbladder into the duodenum. Bile acid re-uptake in the ileum is mediated by ASBT in the brush border membrane. In the enterocyte, FXR induces the expression of OSTα/β, which mediate bile acid transport from the enterocyte into the portal circulation to hepatocytes where they are taken up via NTCP. In the hepatocyte, FXR induces the expression of BSEP, which mediates bile acid excretion into bile. Negative feedback on the enterohepatic circulation of bile acid is mediated by SHP, which is induced by FXR and inhibits CYP7A1 and NTCP in the hepatocyte, and ASBT in the enterocyte. Alternatively, in the endocrine pathway, FXR in the enterocyte induces the expression and secretion of FGF15/19, which binds in the liver to the FGFR4/βKlotho receptor complex and in turn activates JNK and ERK signaling pathways. Activation of the JNK and ERK pathways results in repression of CYP7A1 and stabilization of SHP by inhibition of its proteasomal degradation, respectively.
